Organism: Arabidopsis thaliana
Source: AraCyc PMN 17

Steps:
1. fumarate + H2O <=> (S)-malate (EC 4.2.1.2)
   enzyme: fumarase, encoded by FUM2 (AT5G50950); evidence: PMID 20202172. Note: FUM2 is one of two fumarase enzymes present in Arabidopsis thaliana col. While FUM1 localizes to the mitochondria, FUM2 appears to be a cytosolic form of the enzyme [PMID 20202172]. FUM2 appears to be required for the formation of fumarate from malate in Arabidopsis leaves. A role for FUM2 in nitrogen assimilation in the light is suggested by the shift from N-containing amino acids to N-free organic acids in fum2 mutants [PMID 20202172]. However, FUM2 does not appear to be required for lipid metabolism and growth in seedlings [PMID 20202172]. The phenotype of reduced fumarate and increased (S)-malate in fum2 mutants suggests that FUM2 primarily catalyzes malate dehydration during the day, however, further enzymatic characterization will be required to establish whether FUM2 also catalyzes the reverse reaction, and, if so, under what conditions [PMID 20202172].
   enzyme: fumarate hydratase, encoded by AT2G47510
   follows step 9
2. (S)-malate + NAD+ <=> oxaloacetate + NADH + H+ (EC 1.1.1.37)
   enzyme: (S)-malate dehydrogenase (NAD(+), oxaloacetate-forming), encoded by AT3G53910, AT5G43330
   enzyme: Malate dehydrogenase 1, cytoplasmic, encoded by c-NAD-MDH1 (AT1G04410); evidence: PMID 15923328
   enzyme: malate dehydrogenase, encoded by PMDH2 (AT5G09660); located in peroxisome; evidence: PMID 17376163. Note: The cDNA encoding a peroxisomal malate dehydrogenase (PMDH2) was identified and characterized in Arabidopsis thaliana. It could be demonstrated that the enzyme is involved in fatty acid β-oxidation through providing NAD to the enzymatic conversion of fatty acyl CoA to acetyl CoA. The enzyme does not participate directly in the glyoxylate cycle as previously discussed [PMID 17376163].
   enzyme: malate dehydrogenase (NAD), encoded by pNAD-MDH (AT3G47520); located in chloroplast; evidence: PMID 9774405. Note: The protein encoded by the Arabidopsis thaliana MDH gene was expressed in E. coli. Crude extracts were shown to have malate dehydrogenase activity [PMID 9774405]. The protein was shown to be found in chloroplasts [PMID 9774405].
   enzyme: malate dehydrogenase, encoded by pNAD-MDH (AT3G47520); located in chloroplast; evidence: PMID 9774405. Note: The protein encoded by the Arabidopsis thaliana MDH gene was expressed in E. coli. Crude extracts were shown to have malate dehydrogenase activity [PMID 9774405]. The protein was shown to be found in chloroplasts [PMID 9774405].
   enzyme: malate dehydrogenase, encoded by mMDH2 (AT3G15020); located in mitochondrion; evidence: PMID 20876337. Note: mMDH2 is one of two mitochondrial malate dehydrogenases in Arabidopsis thaliana. Although an mdh2-1 mutant does not have an obviously aberrant phenotype, an mmdh1-2 mmdh2-1 double mutant has lower levels of leaf malate dehydrogenase activity (40% reduction) compared to an mmdh1-2 mutant (30% reduction), suggesting that both mMDH1 and mMDH2 are active malate dehydrogenases in Arabidopsis [PMID 20876337]. The larger contribution of mMDH1 to the malate dehydrogenase activity is consistent with it being the major isoform found in mitochondria according to proteomic analyses [PMID 18385124, 11743115]. The exclusive mitochondrial localization of these two MDH family members is further supported by the observation thatmmdh1-2 mmdh2-1 double mutants have no detectable mitochondrial malate dehydrogenase activity [PMID 20876337]. They have several other abnormalities, such as slow growth, reduced mitochondrial oxidation, and reduced net carbon dioxide assimilation [PMID 20876337]. Some aspects of the mmdh1-2 mmdh2-1 double mutant's phenotype indicate that the mMDHs in Arabidopsis may act primarily on OAA to promote malate formation in vivo[PMID 20876337].
   enzyme: Malate dehydrogenase 3, cytoplasmic, encoded by c-NAD-MDH3 (AT5G56720); evidence: PMID 15923328, 18820081
   enzyme: malate dehydrogenase, encoded by mMDH1 (AT1G53240); located in mitochondrion; evidence: PMID 20876337. Note: mMDH1 is one of two mitochondrial malate dehydrogenases in Arabidopsis thaliana, based on a mutant analysis that shows a 30% reduction in total leaf malate dehydrogenase activity in mmdh1-2 mutants. In addition, an mmdh1-2 mmdh2-1 double mutant has 40% lower levels of leaf malate dehydrogenase activity suggesting that both mMDH1 and mMDH2 are active malate dehydrogenases in Arabidopsis [PMID 20876337]. The larger contribution of mMDH1 to the malate dehydrogenase activity is consistent with it being the major isoform found in mitochondria according to proteomic analyses [PMID 18385124, 11743115]. The activity of this enzyme was additionally demonstrated when reintroduction of 35S:mMDH1 into the double mutant restored whole leaf malate dehydrogenase activity [PMID 20876337]. The exclusive mitochondrial localization of these two MDH family members is further supported by the observation thatmmdh1-2 mmdh2-1 double mutants have no detectable mitochondrial malate dehydrogenase activity [PMID 20876337]. They have several other abnormalities, such as slow growth, reduced mitochondrial oxidation, and reduced net carbon dioxide assimilation [PMID 20876337]. Some aspects of the mmdh1-2 mmdh2-1 double mutant's phenotype indicate that the mMDHs in Arabidopsis may act primarily on OAA to promote malate formation in vivo[PMID 20876337].
   enzyme: malate dehydrogenase, encoded by PMDH1 (AT2G22780); located in peroxisome; evidence: PMID 17376163. Note: The cDNA encoding a peroxisomal malate dehydrogenase (PMDH1) was identified and characterized in Arabidopsis thaliana. It could be demonstrated that the enzyme is involved in fatty acid β-oxidation through providing NAD to the enzymatic conversion of fatty acyl CoA to acetyl CoA. The enzyme does not participate directly in the glyoxylate cycle as previously discussed [PMID 17376163].
3. acetyl-CoA + H2O + oxaloacetate => citrate + coenzyme A + H+ (EC 2.3.3.3, 2.3.3.16, 2.3.3.1)
   enzyme: citrate (Re)-synthase, encoded by AT3G60100, AT2G11270
   enzyme: citrate synthase, encoded by AT3G58750; located in peroxisome
   enzyme: citrate synthase, encoded by AT2G42790; located in peroxisome; evidence: PMID 15923350. Note: Based on its peroxisomal localization and the phenotype of mutant plants, this protein is believed to function in fatty acid oxidation and not in the TCA cycle or glyoxylate metabolism [PMID 15923350].
   enzyme: Citrate synthase 1, peroxisomal, encoded by AT3G58740; evidence: PMID 15923350. Note: This protein is believed to reside in the peroxisome where it may participate in fatty acid oxidation rather than the TCA cycle or glyoxylate metabolism [PMID 15923350].
   enzyme: citrate synthase, encoded by AT2G44350; located in mitochondrion; evidence: PMID 2491664, 10427772, 15157177, 18210371. Note: The mitochondrial isoform of citrate synthase is an important enzyme in the TCA cycle. It can also play a role in producing citrate for extrusion from the roots where it can help to improve phosphate uptake [PMID 2491664, 10427772]. Following the original cloning of the cDNA for this gene [PMID 2491664], it was overexpressed in cultured Daucus carota (carrot) cells. Increased citrate synthase activity was observed in cells expressing the citrate synthase gene compared to wild-type cells and cells transformed with a vector control [PMID 10427772]. In these experiments, the specific activity of the Arabidopsis enzyme could not be measured separately from the endogenous carrot mitochondrial citrate synthase. But, in a cell culture expressing a high level of the Arabidopsis cDNA, the citrate synthase activity was 0.24 μmol (mg protein)-1 min^-1 compared to 0.12 μmol (mg protein)-1 min^-1 in the wild type cells [PMID 10427772]. Proteomic experiments in Arabidopsis have demonstrated that this enzyme localizes in the mitochondria as would be expected for a TCA cycle participant [PMID 10427772, 11743115, 14671022]. However there is some evidence that it is associated with the cell wall fraction [PMID 15157177] and could possibly be secreted [PMID 18210371]. This might have interesting implications for rhizosphere organic acid excretion and phosphate uptake.
4. citrate <=> cis-aconitate + H2O (EC 4.2.1.3)
   enzyme: aconitase, encoded by ACO1 (AT4G35830); evidence: PMID 17013749. Note: ACO1 is an aconitase that can catalyze the conversion of citrate to D-threo-isocitrate through a cis-aconitate intermediate, based on the phenotype of reduced aconitase activity in an aco1 mutant [PMID 17013749]. ACO1 may participate in the TCA cycle and other primary metabolic pathways and it is believed to accumulate in the mitochondria and the cytosol [PMID 17013749]. Interestingly, ACO1 can specifically bind to the 5' UTR of CSD2, which encodes a superoxide dismutase, in vitro and can affect the levels of CSD2 transcript accumulation in vivo. Either through this mechanism or other undiscovered mechanisms, ACO1 appears to play a role in the response to oxidative stress in Arabidopsis thaliana [PMID 17013749].
   enzyme: aconitase, encoded by ACO3 (AT2G05710); evidence: PMID 17013749. Note: ACO3 is an aconitase that can catalyze the conversion of citrate to D-threo-isocitrate through a cis-aconitate intermediate, based on the phenotype of reduced aconitase activity in an aco3 mutant [PMID 17013749]. ACO3 may participate in the TCA cycle and other primary metabolic pathways and it is believed to accumulate in the mitochondria and the cytosol [PMID 17013749]. aco3 mutants have an elevated level of transcripts for CSD2, which encodes a superoxide dismutase, and show enhanced tolerance to oxidative stress. Interestingly, one member of the aconitase family, ACO1, was shown to specifically bind to the 5' UTR of CSD2 in vitro [PMID 17013749].
   enzyme: aconitase, encoded by ACO2 (AT4G26970); evidence: PMID 17013749. Note: ACO2 is an aconitase that can catalyze the conversion of citrate to D-threo-isocitrate through a cis-aconitate intermediate, based on the phenotype of reduced aconitase activity in an aco2 mutant [PMID 17013749]. ACO2 may participate in the TCA cycle and other primary metabolic pathways and it is believed to accumulate in the mitochondria and the cytosol [PMID 17013749]. aco2 mutants have an elevated level of transcripts for CSD2, which encodes a superoxide dismutase, and show enhanced tolerance to oxidative stress. Interestingly, one member of the aconitase family, ACO1, was shown to specifically bind to the 5' UTR of CSD2 in vitro [PMID 17013749].
5. cis-aconitate + H2O <=> D-threo-isocitrate (EC 4.2.1.3)
   enzyme: aconitase, encoded by ACO1 (AT4G35830); evidence: PMID 17013749. Note: ACO1 is an aconitase that can catalyze the conversion of citrate to D-threo-isocitrate through a cis-aconitate intermediate, based on the phenotype of reduced aconitase activity in an aco1 mutant [PMID 17013749]. ACO1 may participate in the TCA cycle and other primary metabolic pathways and it is believed to accumulate in the mitochondria and the cytosol [PMID 17013749]. Interestingly, ACO1 can specifically bind to the 5' UTR of CSD2, which encodes a superoxide dismutase, in vitro and can affect the levels of CSD2 transcript accumulation in vivo. Either through this mechanism or other undiscovered mechanisms, ACO1 appears to play a role in the response to oxidative stress in Arabidopsis thaliana [PMID 17013749].
   enzyme: aconitase, encoded by ACO3 (AT2G05710); evidence: PMID 17013749. Note: ACO3 is an aconitase that can catalyze the conversion of citrate to D-threo-isocitrate through a cis-aconitate intermediate, based on the phenotype of reduced aconitase activity in an aco3 mutant [PMID 17013749]. ACO3 may participate in the TCA cycle and other primary metabolic pathways and it is believed to accumulate in the mitochondria and the cytosol [PMID 17013749]. aco3 mutants have an elevated level of transcripts for CSD2, which encodes a superoxide dismutase, and show enhanced tolerance to oxidative stress. Interestingly, one member of the aconitase family, ACO1, was shown to specifically bind to the 5' UTR of CSD2 in vitro [PMID 17013749].
   enzyme: aconitase, encoded by ACO2 (AT4G26970); evidence: PMID 17013749. Note: ACO2 is an aconitase that can catalyze the conversion of citrate to D-threo-isocitrate through a cis-aconitate intermediate, based on the phenotype of reduced aconitase activity in an aco2 mutant [PMID 17013749]. ACO2 may participate in the TCA cycle and other primary metabolic pathways and it is believed to accumulate in the mitochondria and the cytosol [PMID 17013749]. aco2 mutants have an elevated level of transcripts for CSD2, which encodes a superoxide dismutase, and show enhanced tolerance to oxidative stress. Interestingly, one member of the aconitase family, ACO1, was shown to specifically bind to the 5' UTR of CSD2 in vitro [PMID 17013749].
6. NAD+ + D-threo-isocitrate => 2-oxoglutarate + NADH + CO2 (EC 1.1.1.286, 1.1.1.41)
   enzyme: NAD+-dependent isocitrate dehydrogenase, encoded by IDH-II (AT2G17130); located in mitochondrion. Note: The IDH-II gene is predicted to encode a regulatory subunit of the mitochondrially-localized NAD+-dependent isocitrate dehydrogenase [PMID 17468208, 14671022]. idhii mutants have reduced levels of NAD+-dependent isocitrate dehydrogenase activity [PMID 17468208]. In addition, IDH-II can functionally complement a yeast idh1 idh 2 NAD+-dependent isocitrate dehydrogenase mutant when co-expressed with an IDH catalytic subunit (IDH-V or IDH-VI) [PMID 16527867].
   enzyme: NAD+-dependent isocitrate dehydrogenase regulatory subunit, encoded by IDH-I (AT4G35260); located in mitochondrion; evidence: PMID 17468208. Note: The IDH-I gene is predicted to encode a regulatory subunit of the mitochondrially-localized NAD+-dependent isocitrate lyase [PMID 17468208, 14671022]. idhi mutants have reduced levels of NAD+-dependent isocitrate lyase activity [PMID 17468208].
   enzyme: NAD+-dependent isocitrate dehydrogenase regulatory subunit, encoded by IDH-III (AT4G35650); located in mitochondrion; evidence: PMID 16527867. Note: The IDH-III gene encodes a regulatory subunit of the mitochondrially-localized NAD+-dependent isocitrate lyase based on its ability to functionally complement a mutation in the IDH1 gene from S.cerevisiae [PMID 16527867, 14671022]. Although IDH-III, IDH-I, and IDH-II are all believed to act as regulatory subunits of the NAD+-dependent isocitrate lyase, IDH-III appears to have the most restricted expression pattern and is found primarily in the pollen [PMID 16527867].
   enzyme: NAD+-dependent isocitrate dehydrogenase regulatory subunit, encoded by IDH-II (AT2G17130); located in mitochondrion. Note: The IDH-II gene is predicted to encode a regulatory subunit of the mitochondrially-localized NAD+-dependent isocitrate dehydrogenase [PMID 17468208, 14671022]. idhii mutants have reduced levels of NAD+-dependent isocitrate dehydrogenase activity [PMID 17468208]. In addition, IDH-II can functionally complement a yeast idh1 idh 2 NAD+-dependent isocitrate dehydrogenase mutant when co-expressed with an IDH catalytic subunit (IDH-V or IDH-VI) [PMID 16527867].
   enzyme: NAD+-dependent isocitrate dehydrogenase catalytic subunit, encoded by IDH-V (AT5G03290); located in mitochondrion. Note: The IDH-V gene is predicted to encode a catalytic subunit of the mitochondrially-localized NAD+-dependent isocitrate dehydrogenase [PMID 17468208, 14671022]. idhv mutants have reduced levels of NAD+-dependent isocitrate dehydrogenase activity [PMID 17468208]. In addition, IDH-V can functionally complement a yeast idh1 idh 2 NAD+-dependent isocitrate dehydrogenase mutant when co-expressed with an IDH regulatory subunit (IDH-I, IDH-II, or IDH-III) [PMID 16527867].
   enzyme: NAD+-dependent isocitrate dehydrogenase catalytic subunit, encoded by IDH-VI (AT3G09810); located in mitochondrion; evidence: PMID 16527867. Note: The IDH-VI gene is predicted to encode a catalytic subunit of the mitochondrially-localized NAD+-dependent isocitrate lyase [PMID 17468208, 14671022, 16527867]. Its ability to functionally complement an idh1 idh2 double mutant from S.cerevisiae when co-expressed with any of the regulatory subunits (IDH-I, IDH-II, or IDH-III) supports this enzymatic function for IDH-VI [PMID 16527867].
   enzyme: isocitrate--homoisocitrate dehydrogenase, encoded by AT1G32480
7. 2-oxoglutarate + coenzyme A + NAD+ => succinyl-CoA + CO2 + NADH (EC 1.2.1.105)
   no enzyme is linked to this step in the database
8. succinyl-CoA + ADP + phosphate <=> succinate + coenzyme A + ATP (EC 6.2.1.5)
   enzyme: succinate--CoA ligase (ADP-forming), encoded by AT5G08300, AT2G20420, AT5G23250
9. an electron-transfer quinone + succinate [in] <=> an electron-transfer quinol + fumarate [in] (EC 1.3.5.1)
   enzyme: Succinate dehydrogenase [ubiquinone] iron-sulfur subunit 3, mitochondrial, encoded by SDH2-3 (AT5G65165)
   enzyme: Succinate dehydrogenase [ubiquinone] iron-sulfur subunit 1, mitochondrial, encoded by SDH2-1 (AT3G27380)
   enzyme: complex II subunit 3-1, encoded by SDH3-1 (AT5G09600); evidence: PMID 15604729. Note: This is predicted to encode subunit 3-1 of the mitochondrial complex II that plays a role in the respiratory chain. This subunit may contribute to the succinate dehydrogenase activity of the complex when it is part of it [PMID 15604729]
   enzyme: succinate dehydrogenase, encoded by SDH8 (AT2G46390.1); activated by an ubiquinol, ATP; inhibited by thenoyl trifluoro acetone, oxaloacetate
   enzyme: Succinate dehydrogenase [ubiquinone] flavoprotein subunit 2, mitochondrial, encoded by SDH1-2 (AT2G18450)
   enzyme: succinate dehydrogenase, encoded by AT5G62575

Genes (44): FUM2, FUM1, AT3G53910, c-NAD-MDH2, c-NAD-MDH1, PMDH2, MDH, mMDH2, c-NAD-MDH3, mMDH1, PMDH1, CSY5, CSY2, AT2G11270, CSY3, CSY1, ATCS, ACO1, ACO3, ACO2, IDH2, IDH1, IDH-III, IDH-V, IDH-VI, IDH-IV, AT5G08300, AT2G20420, AT5G23250, SDH2-3, SDH2-1, SDH3-1, SDH8, SDH1-2, SDH7, AT5G54950, cMDH, cyMDH, SDH1-1, SDH2-2, SDH3-2, SDH4, SDH5, SDH6

The pathway described above is: TCA cycle II (plants and fungi)

Identifier: PWY-5690
Pathway class: TCA cycle
Part of: superpathway of cytosolic glycolysis (plants), pyruvate dehydrogenase and TCA cycle
References: PMID 15923350, 9774405, 2198251, 15653464, 12204383, 22117777

Summary:
Supporting evidence for this pathway in Arabidopsis thaliana col: This pathway is on the list of Common Viridiplantae Pathways (CVP) generated for the COMET project, which includes pathways that are thought to be present in all or most Viridiplantae species including algae. All UPP pathways are automatically imported into databases regardless of Pathologic predictions. Summary from MetaCyc: General Background The TCA pathway is a catabolic pathway of mostly aerobic respiration that generates both energy and reducing power. In addition, it is also the first step in generating precursors for biosynthesis. The pathway is very common, and a variation of it exists in practically all aerobic living organisms [PMID 16746397, 16746585, 16747930] as well as some anaerobic bacteria [PMID 3049083, 11131021]. The input to the cycle is acetyl-CoA, an activated form of acetate that is generated by the degradation of carbohydrates, fats and proteins. A common source of acetyl-coA is pyruvate, which is generated by glycolysis and converted to acetyl-CoA by the pyruvate dehydrogenase complex. In every turn this variant of the TCA cycle converts one molecule of acetyl-CoA into two CO2 molecules, reduces a total of four molecules of either NAD+, NADP+, or quinone to NADH, NADPH and quinol, respectively, and phosphorylates one molecule of nucleotide diphosphate (ADP or GDP) to nucleotide triphosphate (ATP or GTP). The reduced molecules of NADH/NADPH/quinol that are formed by the TCA cycle serve as electron donors for oxidative phosphorylation (see for example aerobic respiration I (cytochrome c)). In that process the electrons flow to a terminal acceptor, powering on their way proton pumps that transport protons across the cytoplasmic or mitochondrial membranes, generating a proton motive force (PMF). As the protons return to their original location, they power ATPase enzymes that phosphorylate ADP molecules to ATP. The total energy gained from the complete breakdown of one molecule of glucose by glycolysis, the TCA cycle, and oxidative phosphorylation equals about 30 ATP molecules in eukaryotes. The name of the TCA (short for tricarboxylic acid) cycle is derived from the fact that the first step in the pathway is attachment of acetyl-coA to citrate, an acid with three carboxylate groups. The pathway is also known as the citric acid cycle, and as the Szent-Gyorgyi-Krebs cycle (or just the Krebs cycle), named after the scientists who described it. Some organisms possess a truncated version of the TCA cycle, known as the glyoxylate cycle, that converts acetyl-CoA to biosynthetic intermediates without the loss of CO2 [PMID 6378912, 3333001, 3332993]. About This Pathway One of the main differences between the eukaryotic TCA cycles (described in this pathway and in TCA cycle III (animals)) and the prokaryotic pathway is that the latter contains an alternative route between (S)-malate and oxaloacetate, catalyzed by EC 1.1.5.4. That enzyme is found in some bacteria, but is absent from most eukaryotes, in which the reaction is catalyzed only by the NAD+-dependent malate dehydrogenase, EC 1.1.1.37. Another difference concerns the enzyme isocitrate dehydrogenase. Most prokaryotes possess only an NADP+-dependent form (EC 1.1.1.42), which supports both respiration via the TCA cycle and glutamate biosynthesis for anabolic reactions. Eukaryotes, on the other hand, have two types of the enzyme - an NADP+-dependent forms (EC 1.1.1.42) and NAD+-dependent forms (EC 1.1.1.41). It has been shown that the NADP+-dependent enzymes are involved primarily in glutamate biosynthesis, while the NAD+-dependent enzymes are those involved in the TCA cycle [PMID 2198251]. It should be noted that while rare, NAD+-dependent isocitrate dehydrogenases are also found in bacteria that lack the glyoxylate bypass, and thus are missing the enzyme isocitrate lyase [PMID 15653464]. Examples for prokaryotes that contain an NAD-dependent enzyme include Acidithiobacillus thiooxidans [PMID 12204383] and Zymomonas mobilis [PMID 22117777]. The only difference between this pathway, found in plants and fungi, and TCA cycle III (animals), which is found in animals, is the step between succinyl-CoA and succinate. While plants and fungi only use EC 6.2.1.5, animals also use EC 6.2.1.4.
